Ortholog: rhamnose transport system permease protein
KEGG ortholog K10561
Symbol: rhaQ

Pathways:
- ABC transporters (map02010)

Functional classification:
- KEGG Orthology (KO) > Brite Hierarchies > Protein families: signaling and cellular processes > Transporters
- Transporters > ABC transporters, prokaryotic type > Saccharide, polyol, and lipid transporters > Rhamnose transporter

Cross-references:
- COG: COG1172
- TC: 3.A.1.2.9

References:
- Richardson JS et al. A genetic locus necessary for rhamnose uptake and catabolism in Rhizobium leguminosarum bv. trifolii. J Bacteriol 186:8433-42 (2004) doi:10.1128/JB.186.24.8433-8442.2004
